Equation: 2-hydroxytoluene + NADH + O2 + H(+) = 3-methylcatechol + NAD(+) + H2O
Participants:
- 2-hydroxytoluene [o-cresol]: CHEBI:28054; formula C7H8O, charge 0; SMILES Cc1ccccc1O
- NADH [NADH(2−)]: CHEBI:57945; formula C21H27N7O14P2, charge -2; SMILES NC(=O)C1=CN([C@@H]2O[C@H](COP(=O)([O-])OP(=O)([O-])OC[C@H]3O[C@@H](n4cnc5c(N)ncnc54)[C@H](O)[C@@H]3O)[C@@H](O)[C@H]2O)C=CC1
- O2 [dioxygen]: CHEBI:15379; formula O2, charge 0; SMILES O=O
- H(+) [hydron]: CHEBI:15378; formula H, charge 1; SMILES [H+]
- 3-methylcatechol: CHEBI:18404; formula C7H8O2, charge 0; SMILES Cc1cccc(O)c1O
- NAD(+) [NAD(1−)]: CHEBI:57540; formula C21H26N7O14P2, charge -1; SMILES NC(=O)c1ccc[n+]([C@@H]2O[C@H](COP(=O)([O-])OP(=O)([O-])OC[C@H]3O[C@@H](n4cnc5c(N)ncnc54)[C@H](O)[C@@H]3O)[C@@H](O)[C@H]2O)c1
- H2O [water]: CHEBI:15377; formula H2O, charge 0; SMILES O
Reaction SMILES (left to right): CC1=C(O)C=CC=C1.NC(=O)C1=CN([C@@H]2O[C@H](COP(=O)([O-])OP(=O)([O-])OC[C@H]3O[C@@H](N4C=NC5=C4N=CN=C5N)[C@H](O)[C@@H]3O)[C@@H](O)[C@H]2O)C=CC1.O=O.[H+]>>CC1=C(O)C(O)=CC=C1.NC(=O)C1=CC=C[N+]([C@@H]2O[C@H](COP(=O)([O-])OP(=O)([O-])OC[C@H]3O[C@@H](N4C=NC5=C4N=CN=C5N)[C@H](O)[C@@H]3O)[C@@H](O)[C@H]2O)=C1.[H]O[H]
Status: approved, chemically balanced.

Literature: PMID:11751810, PMID:9925593, PMID:7578004

Enzyme classification: EC 1.14.13.243, toluene 2-monooxygenase
Cross-references: MetaCyc O-CRESOL-METHYLCATECHOL-RXN
Rhea entry RHEA:57948.
